Effects of H2S on oxidative stress in diabetes kidney disease
Hydrogen Sulfide: Recent Progression and Perspectives for the Treatment of Diabetic Nephropathy. Hai-Jian Sun, et al. Molecules. 2019 Aug;24(15):2857. PMC6696501, F4

Effects of H2S on oxidative stress in diabetes kidney disease. H2S is found to reduce high glucose-induced oxidative stress by activating the Nrf2 antioxidant pathway and two downstream targets of Nrf2, HO-1 and NQO1, as well as enhancing the SOD and glutathione peroxidase activities in diabetes kidney disease. Nrf2, nuclear factor erythroid-2 related factor 2; HO-1, heme oxygenase-1; NQO1, NADPH: quinone oxidoreductase-1; SOD, superoxide dismutase.

Text mining of the figure suggests these Homo sapiens genes: SOD2, SOD1, SOD3, HMOX1
